Reaction: ascorbate:acceptor oxidoreductase
KEGG reaction R00645

Equation
2 Ascorbate + Acceptor <=> 2 Monodehydroascorbate + Reduced acceptor

Compounds
Acceptor (C00028)
Reduced acceptor (C00030)
Ascorbate (C00072, C6H8O6)
Monodehydroascorbate (C01041, C6H7O6)

Pathways
Ascorbate and aldarate metabolism (map00053)

Enzymes
(EC 1.14.-.-)
